Icam2 (MGI:MGI:96394)
Organism: Mus musculus
Type: Gene Ontology causal activity model

Annotated activities:
- Icam2 has protein binding; input Rdx [PMID 12068294]
Other statements:
- Icam2 (located in cell periphery) [PMID 16099728]
- Icam2 (located in plasma membrane (part of T cell)) [PMID 11937524]
- Icam2 (located in plasma membrane) [PMID 16099728]
- Icam2 (located in uropod (part of T cell)) [PMID 11937524]